Organism: Homo sapiens

Steps (the source gives no order; links and order are inferred where one step's product is used by another):

Step 1. Complex assembly
Inputs: CXCR4/g-alpha-q + SDF-1 (CXCL12) [extracellular region]
Outputs: SDF-1/CXCR4/g-alpha-q
Where:
  CXCR4/g-alpha-q = complex of G-alpha-q (GNAQ), CXCR4
  SDF-1/CXCR4/g-alpha-q = complex of G-alpha-q (GNAQ), SDF-1 (CXCL12), CXCR4
Leads to: step 2

Step 2.
Inputs: PLC-gamma (PLCG1)
Outputs: PLC-gamma (PLCG1) {active}
Catalysed by: SDF-1/CXCR4/g-alpha-q
Leads to: step 5

Step 3. Complex assembly
Inputs: CCR5/g-alpha-q + MIP-1beta (CCL4) [extracellular region]
Outputs: MIP-1beta/CCR5/g-alpha-q
Where:
  CCR5/g-alpha-q = complex of G-alpha-q (GNAQ), CCR5
  MIP-1beta/CCR5/g-alpha-q = complex of CCR5, G-alpha-q (GNAQ), MIP-1beta (CCL4)
Leads to: step 4

Step 4.
Inputs: PLC-gamma (PLCG1)
Outputs: PLC-gamma (PLCG1) {active}
Catalysed by: MIP-1beta/CCR5/g-alpha-q
Leads to: step 5

Step 5.
Inputs: PIP2
Outputs: IP3 + DAG
Catalysed by: PLC-gamma (PLCG1) {active}
Leads to: step 6, step 7

Step 6. Transport
Inputs: calcium [extracellular region]
Outputs: calcium [cytoplasm]
Catalysed by: IP3
Inhibited by: Lanthanum

Step 7. Transport
Inputs: calcium [extracellular region]
Outputs: calcium [cytoplasm]
Catalysed by: IP3
Inhibited by: EGTA

Step 8. Gene expression
Product: MIP-1beta (CCL4)
Positive regulators: AP-1 {active} [nucleus]
Where:
  AP-1 {active} = complex of c-FOS, c-JUN

Step 9. Complex assembly
Inputs: CCR5/g-alpha-q + gp120 (155971) [extracellular region]
Outputs: gp120/CCR5/g-alpha-q
Where:
  gp120/CCR5/g-alpha-q = complex of G-alpha-q (GNAQ), gp120 (155971), CCR5

Step 10. Gene expression
Product: HSMCR30 (CCL2)
Positive regulators: AP-1 {active} [nucleus]

Genes (10): 155971, CCL2, CCL4, CCR5, CXCL12, CXCR4, FOS, GNAQ, JUN, PLCG1

Name of the pathway: pertussis toxin-insensitive ccr5 signaling in macrophage
BioCarta (as imported by the Pathway Interaction Database) ccr5pathway